Organism: Arabidopsis thaliana
Source: PlantGSEA

Genes (15):
- AT1G70820 (phosphoglucomutase, putative / glucose phosphomutase)
- AT3G55590 (Glucose-1-phosphate adenylyltransferase family protein)
- AT4G30570 (Glucose-1-phosphate adenylyltransferase family protein)
- AT4G33670 (NAD(P)-linked oxidoreductase superfamily protein)
- AT5G17530 (phosphoglucosamine mutase family protein)
- CYT1 (Glucose-1-phosphate adenylyltransferase family protein)
- DIN9 (Mannose-6-phosphate isomerase, type I)
- GLDH (L-galactono-1,4-lactone dehydrogenase)
- GME (GDP-D-mannose 3',5'-epimerase)
- IMPL2 (inositol monophosphatase family protein)
- MEE31 (Mannose-6-phosphate isomerase, type I)
- PMM (phosphomannomutase)
- VTC2 (GDP-L-galactose phosphorylase 1)
- VTC4 (Inositol monophosphatase family protein)
- VTC5 (GDP-L-galactose phosphorylase VITAMIN C DEFECTIVE 5 (VTC5))

Gene set: ASCORBATE_BIOSYNTHESIS_I_
ascorbate biosynthesis I (L-galactose pathway)
Collection: other
